# succinyl-CoA hydrolase
KEGG reaction R00407

Equation:
Succinyl-CoA + H2O <=> CoA + Succinate

Compounds:
  H2O (C00001, H2O)
  CoA (C00010, C21H36N7O16P3S)
  Succinate (C00042, C4H6O4)
  Succinyl-CoA (C00091, C25H40N7O19P3S)

Substrate-product pairs:
  CoA / Succinyl-CoA (RC00004)
  Succinate / Succinyl-CoA (RC00014)

Enzymes:
  succinyl-CoA hydrolase (EC 3.1.2.3)

Cross-references:
  RHEA: 11519
